# torin 2
Type: synthetic organic

Targets:
1. mechanistic target of rapamycin kinase [MTOR] (inhibitor, inhibition; pIC50 8.6; human; PMID 21322566)
2. phosphatidylinositol 3-kinase catalytic subunit type 3 [PIK3C3] (inhibitor, inhibition; pIC50 8.1; human; PMID 21322566)
3. phosphatidylinositol-4,5-bisphosphate 3-kinase catalytic subunit delta [PIK3CD] (inhibitor, inhibition; pIC50 8.2; human; PMID 21322566)
4. phosphatidylinositol 4-kinase beta [PI4KB] (inhibitor, inhibition; pIC50 7.7; human; PMID 21322566)
5. phosphatidylinositol-4-phosphate 3-kinase catalytic subunit type 2 alpha [PIK3C2A] (inhibitor, inhibition; pIC50 7.6; human; PMID 21322566)
6. phosphatidylinositol-4-phosphate 3-kinase catalytic subunit type 2 beta [PIK3C2B] (inhibitor, inhibition; pIC50 7.6; human; PMID 21322566)
7. protein kinase, DNA-activated, catalytic subunit [PRKDC] (inhibitor, inhibition; pIC50 9.3; human; PMID 21322566)